6 reactions in ModelSEED biochemistry, ordered through shared intermediates.

1. L-Tryptophan decarboxy-lyase (rxn00484): L-Tryptophan + H+ => CO2 + Tryptamine. EC 4.1.1.105, 4.1.1.28
2. unnamed reaction (rxn45712): O2 + Tryptamine + Reduced flavin <=> H2O + H+ + Flavin + 4-hydroxytryptamine. EC 1.14.99.59
3. unnamed reaction (rxn44986): ATP + 4-hydroxytryptamine <=> ADP + H+ + 4-hydoxytryptamine 4-phosphate. EC 2.7.1.222
4. unnamed reaction (rxn48211): S-Adenosyl-L-methionine + 4-hydoxytryptamine 4-phosphate <=> S-Adenosyl-homocysteine + H+ + 4-hydroxy-N-methyltryptamine 4-phosphate
5. unnamed reaction (rxn42363): S-Adenosyl-L-methionine + 4-hydroxy-N-methyltryptamine 4-phosphate <=> S-Adenosyl-homocysteine + H+ + Psilocybin
6. unnamed reaction (rxn44160): H+ + 4-hydroxy-L-tryptophan => CO2 + 4-hydroxytryptamine

The MetaCyc pathway above is psilocybin biosynthesis.
Classes: Secondary Metabolite Biosynthesis